(Gal)2 (GlcNAc)4 (Man)3 (Neu5Gc)2
KEGG glycan G01642

## Properties
- Mass: 2256
- Composition: (Gal)2 (GlcNAc)4 (Man)3 (Neu5Gc)2

## Cross-references
- CCSD
- GlyTouCan: G98223HN
- JCGGDB: JCGG-STR008871
